Organism: Homo sapiens

Regulation collected from pathway and interaction resources:
hsa-miR-15a-5p targets the mRNA of [this gene product] [miRecords; PMID 18362358]
hsa-miR-16 targets the mRNA of [this gene product] [miRecords; PMID 18362358]

Intercellular roles and location: intracellular

Target: ECHDC1
Identifier: Q9NTX5
Protein name: Ethylmalonyl-CoA decarboxylase